efnb3b (ZFIN:ZDB-GENE-010618-3)
GO-CAM causal activity model. Organism: Danio rerio.

Annotated activities:
- efnb3b acts causally upstream of or within rhombomere boundary formation [mutant phenotype: PMID 22764046]